Reaction: squalene,NADPH-hemoprotein:oxygen oxidoreductase (2,3-epoxidizing)
KEGG reaction R02874

Equation
Squalene + Oxygen + [Reduced NADPH---hemoprotein reductase] <=> (S)-2,3-Epoxysqualene + [Oxidized NADPH---hemoprotein reductase] + H2O

Compounds
* H2O (C00001, H2O)
* Oxygen (C00007, O2)
* Squalene (C00751, C30H50)
* (S)-2,3-Epoxysqualene (C01054, C30H50O)
* [Reduced NADPH---hemoprotein reductase] (C03024)
* [Oxidized NADPH---hemoprotein reductase] (C03161)

Substrate-product pairs
* Squalene / (S)-2,3-Epoxysqualene (RC00201)

Pathways
* Steroid biosynthesis (map00100)
* Sesquiterpenoid and triterpenoid biosynthesis (map00909)
* Metabolic pathways (map01100)
* Biosynthesis of secondary metabolites (map01110)

Enzymes
* squalene monooxygenase (EC 1.14.14.17)

Orthologs
* squalene monooxygenase (SQLE, ERG1, K00511): human SQLE; budding yeast ERG1; Arabidopsis XF1, SQE2, SQE3, SQP2, SQP1, SQE6

Cross-references
* RHEA: 25285
